Organism: Homo sapiens
Source: PhosphoSitePlus regulatory sites

Modified sites with a known effect (1):
- T1851 phosphorylation: FNQVKPQtIPYTPRF | domain Alpha_kinase | function: activity, inhibited | note: RACK1-induced inhibition of channel activity is dependent on T1851 phosphorylation | PMID 18258429

Protein: TRPM6 (transient receptor potential cation channel subfamily M member 6)
Protein type: Channel, cation; EC 2.7.11.1; KINASE; Kinase, protein; Membrane protein, integral; Membrane protein, multi-pass; Protein kinase, Ser/Thr (non-receptor); Protein kinase, atypical
UniProt: Q9BX84
